The γ-Secretase (γ-Secretase) Family (TC 9.B.47)

Transporter Classification Database family. Class 9: Incompletely Characterized Transport Systems; subclass 9.B: Putative transport proteins. 2 transport systems.

9.B.47.1.1  
  Substrates: peptide

9.B.47.1.2  
  Substrates: peptide